# tetraspanin-6
KEGG ortholog K17295
Symbol: TSPAN6

[Genes in model organisms]
Homo sapiens (human): TSPAN6
Rattus norvegicus (rat): Tspan6
